A lipid-related gene of Arabidopsis thaliana (LIPID MAPS Proteome Database).

EC Number: 3.1.1.-
Similarity: Belongs to the 'GDSL' lipolytic enzyme family. {ECO:0000305}.
Subcellular Location: Secreted {ECO:0000305}.
GO function: hydrolase activity, acting on ester bonds (IEA)
GO process: lipid catabolic process (IEA)
GO component: extracellular region (IEA)
Domains: Lipase, GDSL

Together, these records describe AT5G03610, GDSL esterase/lipase (Arabidopsis thaliana).